Reactions and enzymes of one metabolic pathway
1. geranyl diphosphate + H2O = (-)-endo-fenchol + diphosphate
   enzyme: (-)-endo-fenchol synthase (EC 4.2.3.10)
   note: natural substrates
   ids: KEGG R02004; MetaCyc 4.2.3.10-RXN; BRENDA BR48348,BS430215
2. alpha-fenchene + dioxygen = alpha-fenchocamphorone + CO2 + H2O
   enzyme: no enzyme assigned
   note: natural substrates
   ids: MetaCyc RXN-11275
3. (-)-endo-fenchol = alpha-fenchene
   enzyme: no enzyme assigned
   note: natural substrates
   ids: MetaCyc RXN-11273
Gene names in square brackets are Swiss-Prot proteins with that EC number.

Pathway: fenchone biosynthesis (MetaCyc pathway; reactions matched in BKMS-react)